mannitol PTS system EIICBA or EIICB component
KEGG ortholog K02800
Symbol: mtlA, cmtA
EC: 2.7.1.197

[Reactions catalysed]
Protein N(pi)-phospho-L-histidine + Mannitol <=> Protein histidine + D-Mannitol 1-phosphate (R02704)

[Pathways]
Fructose and mannose metabolism (map00051)
Metabolic pathways (map01100)
Phosphotransferase system (PTS) (map02060)

[Functional classification]
KEGG Orthology (KO) > Brite Hierarchies > Protein families: signaling and cellular processes > Transporters
Enzymes > 2. Transferases > 2.7  Transferring phosphorus-containing groups > 2.7.1  Phosphotransferases with an alcohol group as acceptor > 2.7.1.197  protein-Npi-phosphohistidine---D-mannitol phosphotransferase
Transporters > Phosphotransferase system (PTS) > Enzyme II > Mannitol-specific II component

[Genes in model organisms]
Escherichia coli K-12 MG1655: cmtA, mtlA
Bacillus subtilis subsp. subtilis 168: mtlA

[Cross-references]
COG: COG2213 COG4668
GO: 0022872 0090565
TC: 4.A.2.1.2 4.A.2.1.5 4.A.2.1.12 4.A.2.1.24

[References]
Boer H et al. Relation between the oligomerization state and the transport and phosphorylation function of the Escherichia coli mannitol transport protein: interaction between mannitol-specific enzyme II monomers studied by complementation of inactive site-directed mutants. Biochemistry 35:12901-8 (1996) PMID:8841134
Sprenger GA. Two open reading frames adjacent to the Escherichia coli K-12 transketolase (tkt) gene show high similarity to the mannitol phosphotransferase system enzymes from Escherichia coli and various gram-positive bacteria. Biochim Biophys Acta 1158:103-6 (1993) PMID:8353127
